catalase-polyethylene glycol
Mus musculus, Comparative Toxicogenomics Database, MeSH C070295

Interactions in context:
- catalase-polyethylene glycol inhibits the reaction [4-(4-((5-(4,5-dimethyl-2-nitrophenyl)-2-furanyl)methylene)-4,5-dihydro-3-methyl-5-oxo-1H-pyrazol-1-yl)benzoic acid results in increased cleavage of CASP3 protein] (PMID 27381264)
- catalase-polyethylene glycol inhibits the reaction [Benzene results in increased expression of MYB protein] (PMID 18281070)
- catalase-polyethylene glycol inhibits the reaction [Benzene results in increased expression of PIM1 protein] (PMID 18281070)
- catalase-polyethylene glycol affects the reaction [SOD2 protein affects the susceptibility to Acetylcholine] (PMID 20304815)
